MNXR146552: thiazole synthesis from xylulose

Reaction: 4-hydroxybenzyl alcohol (MNXM107505) + CO2 (MNXM13) + pyruvate (MNXM23) + NH4(+) (MNXM729302) + 5-(2-hydroxyethyl)-4-methylthiazole (MNXM962) + H2O (WATER) = 1-deoxy-D-xylulose (MNXM732962) + L-cysteine (MNXM738068) + L-tyrosine (MNXM76)
Not balanced or not checked.
Compounds:
- 4-hydroxybenzyl alcohol (MNXM107505; chebi:67410), C7H8O2, charge 0, SMILES OCC1=CC=C(O)C=C1
- CO2 (MNXM13; chebi:16526), CO2, charge 0, SMILES O=C=O
- pyruvate (MNXM23; chebi:15361), C3H3O3, charge -1, SMILES CC(=O)C(=O)[O-]
- NH4(+) (MNXM729302; chebi:28938), H4N, charge 1, SMILES [H][N+]([H])([H])[H]
- 5-(2-hydroxyethyl)-4-methylthiazole (MNXM962; chebi:17957), C6H9NOS, charge 0, SMILES CC1=C(CCO)SC=N1
- H2O (WATER; mnx:WATER), H2O, charge 0, SMILES [H]O[H]
- 1-deoxy-D-xylulose (MNXM732962; chebi:28354), C5H10O4, charge 0, SMILES CC(=O)[C@@H](O)[C@H](O)CO
- L-cysteine (MNXM738068; chebi:35235), C3H7NO2S, charge 0, SMILES [NH3+][C@@H](CS)C(=O)[O-]
- L-tyrosine (MNXM76; chebi:58315), C9H11NO3, charge 0, SMILES [NH3+][C@@H](CC1=CC=C(O)C=C1)C(=O)[O-]

The same reaction in each source database:
- ModelSEED rxn10816 (thiazole synthesis from xylulose; THZSN; thiazolesynthesisfromxylulose): L-Tyrosine + L-Cysteine + 1-Deoxy-D-xylulose = H2O + CO2 + NH3 + Pyruvate + 2 H+ + 4-Methyl-5--2-hydroxyethyl-thiazole + 4-Hydroxy-benzylalcohol
